Text mining of the figure suggests these Homo sapiens genes: NDE1, CDK5, AURKA, RPGRIP1, OFD1, BBS4, IFT20, PSMD2, FAS, IFT88, VDAC1, APAF1, MTOR, BAX, BAK1, BID, ATG14, HDAC6

Caption: This schematic shows the role of cilia in regulating proteostasis and cell-death pathways, including autophagy and apoptosis, underscoring their importance in health and disease. A. Cilia contribute to the maintenance of proteostasis through mechanisms such as chaperone-mediated protein folding and degradation pathways, including the ubiquitin-proteasome system. B. Role of cilia in modulating apoptotic signals, indicating how ciliary dysfunction can lead to disrupted apoptotic pathways and contribute to cell survival or death. C. Autophagy plays a significant role in the process of ciliogenesis. Varying nutrient environments can influence autophagy processes, which in turn affect the formation and function of cilia. D. Illustrates the process of autophagy as a ciliary response to a signal, detailing how ciliary signaling can enhance autophagosome formation and degradation of damaged organelles and proteins
Paper: Multifaceted Role of Primary Cilia and Ciliary Proteins: A Potential Nexus for Hedgehog Signaling and Prostate Cancer. Jyoti B Kaushal, et al. Biochim Biophys Acta Mol Basis Dis. 2026 Mar;1872(3). PMC13034675, F2
Pathway figure: Ciliary regulatory mechanism in proteostasis and cell-death pathway:
